Estriol diacetate benzoate (JAN)
KEGG drug D01989
Also called: Estriol benzoate diacetate; Holin (TN)

Properties
* Formula: C29H32O6
* Exact mass: 476.2199
* Mol weight: 476.56

Efficacy
* Menstruation disorder agent, Estrogen receptor agonist

Targets
* NR3A (ESR)

Pathways of the targets
* Estrogen signaling pathway (hsa04915)

Interactions
* Drug interaction

Class
* Hormonal agent
* DG01986  Estrogen
* DG01584  Estrogen receptor agonist

Classification
* Anatomical Therapeutic Chemical (ATC) classification > G GENITO URINARY SYSTEM AND SEX HORMONES > G03 SEX HORMONES AND MODULATORS OF THE GENITAL SYSTEM > G03C ESTROGENS > G03CA Natural and semisynthetic estrogens, plain > G03CA04 Estriol
* Anatomical Therapeutic Chemical (ATC) classification > G GENITO URINARY SYSTEM AND SEX HORMONES > G03 SEX HORMONES AND MODULATORS OF THE GENITAL SYSTEM > G03C ESTROGENS > G03CC Estrogens, combinations with other drugs > G03CC06 Estriol
* Drug groups > Hormonal agent > DG01986  Estrogen > DG00463  Estriol
* Drug groups > Hormonal agent > DG01584  Estrogen receptor agonist > DG00463  Estriol
* Target-based classification of drugs > Nuclear receptors > Estrogen like receptors > Estrogen receptor > NR3A (ESR)

Comment
* Estrogen
* ATC code: G03CA04 G03CC06
* Chemical structure group: DG00463
* Product (DG00463): D00185<JP>

Cross-references
* CAS: 2508-47-6
* PubChem: 7849051
* LigandBox: D01989
* NIKKAJI: J28.128J
